# FGFR1 amplification
KEGG variant 2260v1, Homo sapiens
Type: Gain of function
Gene: FGFR1  fibroblast growth factor receptor 1 isoform 1 precursor

[Variations]
amplification; ClinVar: 59782; dbVar: nsv532311

[Networks]
ERK signaling (cancer) (nt06210)
PI3K signaling (cancer) (nt06214)
Gastric cancer (nt06261)
Breast cancer (nt06270)
MAPK signaling (nt06526)
PI3K signaling (nt06530)

[Diseases]
Gastric cancer (H00018)
Breast cancer (H00031)

[References]
Dienstmann R et al. Genomic aberrations in the FGFR pathway: opportunities for targeted therapies in solid tumors. Ann Oncol 25:552-63 (2014) doi:10.1093/annonc/mdt419
Turner N et al. FGFR1 amplification drives endocrine therapy resistance and is a therapeutic target in breast cancer. Cancer Res 70:2085-94 (2010) doi:10.1158/0008-5472.CAN-09-3746
